saponin biosynthesis IV

Source: MetaCyc pathway diagram

Identifier: PWY-5774

Processes:
1. soyasapogenol E + UDP-α-D-glucose => a soyasapogenol E monoglucoside + UDP
   catalysed by: triterpene sapogenin UDP-glucosyltransferase
2. UDP-α-D-glucose + soyasapogenol B => a soyasapogenol B monoglucoside + UDP
   catalysed by: triterpene sapogenin UDP-glucosyltransferase
3. UDP-α-D-glucose + medicagenate => a medicagenate monoglucoside + UDP
   catalysed by: triterpene sapogenin UDP-glucosyltransferase
4. UDP-α-D-glucose + hederagenin => UDP + a hederagenin monoglucoside
   catalysed by: triterpene sapogenin UDP-glucosyltransferase
